Pathway figure: PalC two-hybrid interactions with ESCRT-III.A) PalC interacts with Vps32
Paper: PalC, One of Two Bro1 Domain Proteins in the Fungal pH Signalling Pathway, Localizes to Cortical Structures and Binds Vps32. Antonio Galindo, et al. Traffic. 2007 Oct;8(10):1346-1364. PMC2171039, F3

Caption: PalC two-hybrid interactions with ESCRT-III.A) PalC interacts with Vps32. The indicated GAL4 DNA-binding domain (DBD) and activation domain (AD) combinations were tested in Saccharomyces cerevisiaeY187 using the β-galactosidase filter lift assay. B) The indicated DBD and AD protein fusions were tested for two-hybrid interactions using quantitative β-galactosidase assays (given as enzyme units; SE, standard error). The reported PalA–Vps32 interaction is used here as a positive control. C) Network of PalC interactions tested in this work. The scheme summarizes data obtained using β-galactosidase quantitative () and filter lift (not shown) assays with S. cerevisiaeY187 and the -Leu, -Trp, -His, -Ade QSM system () with S. cerevisiaeAH109. Arrows and ‘T’ symbols denote positive and negative two-hybrid interactions for a given prey-to-bait combination, as indicated. Those combinations that are not indicated have not been tested (). Readers should note that while we have tested every possible two-hybrid combination between PalC and ESCRT-III proteins, we have not analysed interactions of all class E Vps proteins included in the diagram with one another. However, each of these ESCRT-III proteins has been validated (i.e. shown to give a positive interaction) with at least one partner in one orientation, and PalC is competent for interactions both as prey and as bait.
